Croconazole hydrochloride (JP19)
KEGG drug D02169
Also called: Pilzcin (TN)

[Properties]
- Formula: C18H15ClN2O. HCl
- Exact mass: 346.0640
- Mol weight: 347.23

[Efficacy]
- Antifungal, Ergosterol biosynthesis inhibitor

[Targets]
- sterol 14alpha-demethylase

[Pathways of the targets]
- Steroid biosynthesis (ko00100)

[Interactions]
- CYP inhibition: CYP2C9
- Drug interaction

[Class]
- Antifungal
- DG01883  Imidazole antifungal

[Classification]
- Drug groups > Antifungal > DG01883  Imidazole antifungal > DG01297  Croconazole
- Antimicrobials > Antifungals > Ergosterol biosynthesis inhibitor > Imidazole
- Drugs listed in the Japanese Pharmacopoeia > Chemicals

[Comment]
- Imidazole derivative
- Chemical structure group: DG01297

[Cross-references]
- CAS: 77174-66-4
- PubChem: 7849230
- LigandBox: D02169
- J-GLOBAL: J335.016I
